L-2-aminopentanoate + O2 + H2O = 2-oxopentanoate + H2O2 + NH4(+)
Rhea reaction RHEA:61272

Left side:
- L-2-aminopentanoate [L-2-aminopentanoic acid zwitterion]: CHEBI:58441; formula C5H11NO2, charge 0; SMILES CCC[C@H]([NH3+])C(=O)[O-]
- O2 [dioxygen]: CHEBI:15379; formula O2, charge 0; SMILES O=O
- H2O [water]: CHEBI:15377; formula H2O, charge 0; SMILES O
Right side:
- 2-oxopentanoate: CHEBI:28644; formula C5H7O3, charge -1; SMILES CCCC(=O)C(=O)[O-]
- H2O2 [hydrogen peroxide]: CHEBI:16240; formula H2O2, charge 0; SMILES OO
- NH4(+) [ammonium]: CHEBI:28938; formula H4N, charge 1; SMILES [NH4+]
Reaction SMILES (left to right): CCC[C@H]([NH3+])C(=O)[O-].O=O.[H]O[H]>>CCCC(=O)C(=O)[O-].[H]OO[H].[H][N+]([H])([H])[H]
Status: approved, chemically balanced.
Gene Ontology function: GO:0001716 L-amino-acid oxidase activity
Specific form of: an L-alpha-amino acid + O2 + H2O = a 2-oxocarboxylate + H2O2 + NH4(+) (RHEA:13781)

Enzymes curated in Swiss-Prot (2 proteins, 2 organisms):
- Calloselasma rhodostoma (Malayan pit viper) (Agkistrodon rhodostoma): L-amino-acid oxidase (P81382; experimental; PMID:8080286)
- Naja kaouthia (Monocled cobra) (Naja siamensis): L-amino-acid oxidase (P0C2D4; experimental; PMID:1612186)

Literature: PMID:8080286
